Relations of Homo sapiens NNAT in Comparative Toxicogenomics Database, through Pathway Commons
Pathway Commons computed the links between genes from records about chemicals. Many just mean that two genes share a chemical or a treatment in the cited papers.

NNAT controls expression of NEFM [PMID 34193770]; NGF [PMID 34193770]; UCHL1 [PMID 34193770].
NNAT has its expression controlled by NGF [PMID 34193770].
NNAT is affected by 2,3,7,8-tetrachlorodibenzodioxine [PMID 17942748, 19684285, 26232522]; 5-aza-2'-deoxycytidine [PMID 17762496]; Licochalcone B [PMID 33647349]; Resveratrol [PMID 23557933]; all-trans-retinoic acid [PMID 21934132]; carbamazepine [PMID 25979313]; cisplatin [PMID 27392435]; dexamethasone [PMID 25047013]; diazinon [PMID 22964155]; dioxygen [PMID 26516004]; ellagic acid [PMID 12002526]; ethanol [PMID 23378141]; folic acid [PMID 23378141]; lidocaine [PMID 34193770]; niclosamide [PMID 36318118]; thapsigargin [PMID 22378314]; tunicamycin [PMID 22378314]; valproic acid [PMID 24849673].